Relations of Homo sapiens CAMK1D in PhosphoSitePlus, through Pathway Commons

CAMK1D has its phosphorylation controlled by CAMKK1 [PMID 12935886, 18669648].